EPHA1-LCK-PIK3R1-PTK2B complex
Homo sapiens, CORUM

CD8+ T lymphocytes, expressing the chemokine receptor CCR7, bind ephrin-A1 and are stimulated to migrate after binding, the Eph receptor signaling pathway is taking part in the migration (PMID: 17634955).

Synonyms: EphA1 receptor signaling complex
Functions: signaling; phosphatidylinositol 3-kinase regulatory subunit binding; signaling receptor activity; ephrin receptor binding; T cell migration; protein tyrosine kinase binding
Drugs: Lorlatinib impacts focal adhesion signaling and shows polypharmacology in ROS1+ lung cancer by targeting ROS1 and PYK2 (PMID: 37848034). Damnacanthal inhibited ephrin-A1-induced migration of CD8 + T cells, indicating that the Lck kinase could be involved in the signaling events leading to migration (PMID: 17634955).
Cell line: HEK293T cells; CD8+ T cells
Purification: coimmunoprecipitation
Reference: PMID 17634955

Subunits (4):
- EPHA1 (EPH receptor A1): Ephrin type-A receptor 1
- LCK (LCK proto-oncogene, Src family tyrosine kinase): Tyrosine-protein kinase Lck
- PIK3R1 (phosphoinositide-3-kinase regulatory subunit 1): Phosphatidylinositol 3-kinase regulatory subunit alpha
- PTK2B (protein tyrosine kinase 2 beta): Protein-tyrosine kinase 2-beta
